Caption: Modifications in the expression of glycolytic enzymes. Schematic representation of glucose metabolism upon MGT treatment. Green tea exposure causes an evident impairment of glycolytic pathway. Proteins down-regulated (in green) or up-regulated (in red) are shown.
Paper: Matcha green tea (MGT) inhibits the propagation of cancer stem cells (CSCs), by targeting mitochondrial metabolism, glycolysis and multiple cell signalling pathways. Gloria Bonuccelli, et al. Aging (Albany NY). 2018 Aug;10(8):1867-1883. PMC6128439, F8
Pathway figure: Modifications in the expression of glycolytic enzymes
